Pathway: 3-phenylpropanoate degradation
Organism: Escherichia coli O9:H4 (strain HS)

Class: Aromatic compound metabolism

Member: 3-phenylpropionate-dihydrodiol/cinnamic acid-dihydrodiol dehydrogenase, gene hcaB (EcHS_A2693), UniProt A8A347, EC 1.3.1.87
  3-(cis-5,6-dihydroxycyclohexa-1,3-dien-1-yl)propanoate + NAD(+) = 3-(2,3-dihydroxyphenyl)propanoate + NADH + H(+) [RHEA:25062]
  (2E)-3-(cis-5,6-dihydroxycyclohexa-1,3-dien-1-yl)prop-2-enoate + NAD(+) = (2E)-3-(2,3-dihydroxyphenyl)prop-2-enoate + NADH + H(+) [RHEA:25066]
  Function: Converts 3-phenylpropionate-dihydrodiol (PP-dihydrodiol) and cinnamic acid-dihydrodiol (CI-dihydrodiol) into 3-(2,3-dihydroxylphenyl)propanoic acid (DHPP) and 2,3-dihydroxicinnamic acid (DHCI), respectively.
  Evidence for the pathway: by sequence model
Member: 3-phenylpropionate/cinnamic acid dioxygenase ferredoxin subunit, gene hcaC (EcHS_A2692), UniProt A8A346
  Cofactors: [2Fe-2S] cluster
  Function: Part of the multicomponent 3-phenylpropionate dioxygenase, that converts 3-phenylpropionic acid (PP) and cinnamic acid (CI) into 3-phenylpropionate-dihydrodiol (PP-dihydrodiol) and cinnamic acid-dihydrodiol (CI-dihydrodiol), respectively. This protein seems to be a 2Fe-2S ferredoxin.
  Evidence for the pathway: by sequence model
Member: 3-phenylpropionate/cinnamic acid dioxygenase ferredoxin--NAD(+) reductase component, gene hcaD (EcHS_A2694), UniProt A8A348, EC 1.18.1.3
  2 reduced [2Fe-2S]-[ferredoxin] + NAD(+) + H(+) = 2 oxidized [2Fe-2S]-[ferredoxin] + NADH [RHEA:16521]
  Cofactors: FAD
  Evidence for the pathway: by sequence model
Member: 3-phenylpropionate/cinnamic acid dioxygenase subunit alpha, gene hcaE (EcHS_A2690), UniProt A8A344, EC 1.14.12.19
  3-phenylpropanoate + NADH + O2 + H(+) = 3-(cis-5,6-dihydroxycyclohexa-1,3-dien-1-yl)propanoate + NAD(+) [RHEA:20357]
  (E)-cinnamate + NADH + O2 + H(+) = (2E)-3-(cis-5,6-dihydroxycyclohexa-1,3-dien-1-yl)prop-2-enoate + NAD(+) [RHEA:25058]
  Cofactors: Fe cation, [2Fe-2S] cluster
  Function: Part of the multicomponent 3-phenylpropionate dioxygenase. Converts 3-phenylpropionic acid (PP) and cinnamic acid (CI) into 3-phenylpropionate-dihydrodiol (PP-dihydrodiol) and cinnamic acid-dihydrodiol (CI-dihydrodiol), respectively.
  Evidence for the pathway: by sequence model
Member: 3-phenylpropionate/cinnamic acid dioxygenase subunit beta, gene hcaF (EcHS_A2691), UniProt A8A345, EC 1.14.12.19
  3-phenylpropanoate + NADH + O2 + H(+) = 3-(cis-5,6-dihydroxycyclohexa-1,3-dien-1-yl)propanoate + NAD(+) [RHEA:20357]
  (E)-cinnamate + NADH + O2 + H(+) = (2E)-3-(cis-5,6-dihydroxycyclohexa-1,3-dien-1-yl)prop-2-enoate + NAD(+) [RHEA:25058]
  Evidence for the pathway: by sequence model
Member: 3-(3-hydroxy-phenyl)propionate/3-hydroxycinnamic acid hydroxylase, gene mhpA (EcHS_A0411), UniProt A7ZWZ4, EC 1.14.13.127
  3-(3-hydroxyphenyl)propanoate + NADH + O2 + H(+) = 3-(2,3-dihydroxyphenyl)propanoate + NAD(+) + H2O [RHEA:24785]
  (2E)-3-(3-hydroxyphenyl)prop-2-enoate + NADH + O2 + H(+) = (2E)-3-(2,3-dihydroxyphenyl)prop-2-enoate + NAD(+) + H2O [RHEA:27846]
  Cofactors: FAD
  Evidence for the pathway: by sequence model
Member: 2,3-dihydroxyphenylpropionate/2,3-dihydroxicinnamic acid 1,2-dioxygenase, gene mhpB (EcHS_A0412), UniProt A7ZWZ5, EC 1.13.11.16
  3-(2,3-dihydroxyphenyl)propanoate + O2 = (2Z,4E)-2-hydroxy-6-oxonona-2,4-dienedioate + H(+) [RHEA:23840]
  (2E)-3-(2,3-dihydroxyphenyl)prop-2-enoate + O2 = (2Z,4E,7E)-2-hydroxy-6-oxonona-2,4,7-trienedioate + H(+) [RHEA:25054]
  Cofactors: Fe(2+)
  Function: Catalyzes the non-heme iron(II)-dependent oxidative cleavage of 2,3-dihydroxyphenylpropionic acid and 2,3-dihydroxicinnamic acid into 2-hydroxy-6-ketononadienedioate and 2-hydroxy-6-ketononatrienedioate, respectively.
  Evidence for the pathway: by sequence model
Member: 2-hydroxy-6-oxononadienedioate/2-hydroxy-6-oxononatrienedioate hydrolase, gene mhpC (EcHS_A0413), UniProt A7ZWZ6, EC 3.7.1.14
  (2Z,4E)-2-hydroxy-6-oxonona-2,4-dienedioate + H2O = (2Z)-2-hydroxypenta-2,4-dienoate + succinate + H(+) [RHEA:34187]
  (2Z,4E,7E)-2-hydroxy-6-oxonona-2,4,7-trienedioate + H2O = (2Z)-2-hydroxypenta-2,4-dienoate + fumarate + H(+) [RHEA:34191]
  Function: Catalyzes the cleavage of the C5-C6 bond of 2-hydroxy-6-oxononadienedioate and 2-hydroxy-6-oxononatrienedioate, a dienol ring fission product of the bacterial meta-cleavage pathway for degradation of phenylpropionic acid.
  Evidence for the pathway: by sequence model
Member: 2-keto-4-pentenoate hydratase, gene mhpD (EcHS_A0414), UniProt A7ZWZ7, EC 4.2.1.80
  (S)-4-hydroxy-2-oxopentanoate = (2Z)-2-hydroxypenta-2,4-dienoate + H2O [RHEA:22580]
  Cofactors: a divalent metal cation
  Evidence for the pathway: by sequence model
Member: 4-hydroxy-2-oxovalerate aldolase, gene mhpE (EcHS_A0416), UniProt A7ZWZ9, EC 4.1.3.39
  (S)-4-hydroxy-2-oxopentanoate = acetaldehyde + pyruvate [RHEA:22624]
  Function: Catalyzes the retro-aldol cleavage of 4-hydroxy-2-oxopentanoate to pyruvate and acetaldehyde. Is involved in the meta-cleavage pathway for the degradation of aromatic compounds.
  Evidence for the pathway: by sequence model
Member: Acetaldehyde dehydrogenase, gene mhpF (EcHS_A0415), UniProt A7ZWZ8, EC 1.2.1.10
  acetaldehyde + NAD(+) + CoA = acetyl-CoA + NADH + H(+) [RHEA:23288]
  Function: Catalyzes the conversion of acetaldehyde to acetyl-CoA, using NAD(+) and coenzyme A. Is the final enzyme in the meta-cleavage pathway for the degradation of aromatic compounds.
  Evidence for the pathway: by sequence model
